A drug

Properties
  Formula: C9H10N4O4
  Exact mass: 238.0702
  Mol weight: 238.20

Efficacy
  Antibacterial

Class
  Antibacterial
  DG01553  5-Nitrofuran antibacterial

The drug described above: Nifurimide (USAN)
KEGG drug D05162

Classification
  Drug groups > Antibacterial > DG01553  5-Nitrofuran antibacterial
  Antimicrobials > Antibacterials > Bactericidal action > 5-Nitrofurans

Comment
  5-Nitrofuran derivative

Cross-references
  CAS: 15179-96-1
  PubChem: 47206886
  LigandBox: D05162
